Pathway figure: Molecular regulation after mucosal injury and regeneration in ulcerative colitis
Paper: Molecular regulation after mucosal injury and regeneration in ulcerative colitis. Lie Zheng, et al. Front Mol Biosci. 2022;9:996057. PMC9606627, F4
Possible Homo sapiens genes, matched automatically to the figure's text: EGF, MAP6, NFS1

Caption: BMP signaling pathway.
